Regulated entity: Neurofilament bundle assembly
Type: phenotype
Organism: Homo sapiens
Identifier: SIGNOR-PH72

Curated causal relations that act on it:
- NEFH (Neurofilament heavy polypeptide) up-regulates Neurofilament bundle assembly (phenotype) (indirect).
  Evidence (PMID 8376466; Homo sapiens): Neurofilaments (NFs), composed of three distinct subunits NF-L, NF-M, and NF-H, are neuron-specific intermediate filaments present in most mature neurons.
- NEFL (Neurofilament light polypeptide) up-regulates Neurofilament bundle assembly (phenotype) (indirect).
  Evidence (PMID 8376466; Homo sapiens): Neurofilaments (NFs), composed of three distinct subunits NF-L, NF-M, and NF-H, are neuron-specific intermediate filaments present in most mature neurons.
- NEFM (Neurofilament medium polypeptide) up-regulates Neurofilament bundle assembly (phenotype) (indirect).
  Evidence (PMID 8376466; Homo sapiens): Neurofilaments (NFs), composed of three distinct subunits NF-L, NF-M, and NF-H, are neuron-specific intermediate filaments present in most mature neurons.